Automatic matches of the figure's words to Homo sapiens gene names (unchecked): PTEN, PDPK1, SGK1, TSC2, TSC1, RHEB

Caption: Cytokines, T-cell receptor (TCR) engagement and co-stimulation, growth factors but also pathogen associated molecular patterns (PAMPs) induce the activation of class I phosphatidylinositol 3-kinases (PI3Ks). PI3K generates phosphatidylinositol-3,4,5-trisphosphate (PIP3) to act as a second messenger that induces the phosphorylation of Akt on Thr308. PI3K signaling induces mechanistic target of rapamycin complex 2 (mTORC2) activation, which in turn phosphorylates its downstream targets serum- and glucocorticoid-regulated kinase 1 (SGK1), protein kinase C (PKC) and Akt on Ser473. Phosphatase and tensin homologue (PTEN) negatively regulates PI3K signaling, by dephosphorylating PIP3. Akt phosphorylates and thereby inhibits the heterodimer tuberous sclerosis complex 1 (TSC1)/TSC2, which inhibits activation of the small GTPase Ras homologue enriched in brain (Rheb), thus releasing mTORC1 activation. However, this activation is dependent on amino acid sufficiency that is sensed by mTORC1 via the RAS-related GTP-binding protein (RAG) GTPases. During starvation periods, AMP-activated protein kinase (AMPK) either directly inhibits mTORC1 activity or phosphorylates TSC2. In contrast to the Akt-mediated phosphorylation, AMPK supports the inhibitory function of this complex and therefore represses mTORC1 activation. The best described downstream effectors of mTORC1 are ribosomal S6 kinase1 (S6K1) and eIF4E- binding protein 1 (4E-BP1). The phosphorylation of these effectors promotes translation.Activating phosphorylations and GTP are marked in bright orange, while inhibitory phosphorylations are displayed in faded red. Abbreviations: Raptor – regulatory-associated protein of mTOR; Rictor – Rapamycin insensitive companion of mTOR; SIN1 – stress-activated MAP kinase interacting protein1; mLST8 – mammalian lethal with sec-13 protein 8.
Paper: mTORC1 and mTORC2 as regulators of cell metabolism in immunity. Monika Linke, et al. FEBS Lett. 2017 Oct;591(19):3089-3103. PMC6322652, F1
Pathway figure: mTORC1 and mTORC2 as regulators of cell metabolism in immunity
